Reaction: H2O + 2-Aminobenzoyl-KLRNSKQ-N-(2,4-dinitrophenyl)ethylenediamine <-> NSKQ-N-(2,4-dinitrophenyl)ethylenediamine + 2-Aminobenzoyl-KLR (SABIO-RK)

Homo sapiens: Serine endopeptidases (EC 3.4.21), KLK6 (Q92876). Source: Substrate specificity of human kallikrein 6: salt and glycosaminoglycan activation effects (PMID 16321973).
  H2O + 2-Aminobenzoyl-KLRNSKQ-N-(2,4-dinitrophenyl)ethylenediamine => 2-Aminobenzoyl-KLR + NSKQ-N-(2,4-dinitrophenyl)ethylenediamine; recombinant; pH 7.5, 37 °C; Km(2-Aminobenzoyl-KLRNSKQ-N-(2,4-dinitrophenyl)ethylenediamine) 3.2e-06 M, kcat 8.8 s^-1, concentration(2-Aminobenzoyl-KLRNSKQ-N-(2,4-dinitrophenyl)ethylenediamine) 1e-07 to 1e-05 M, concentration(unknown compound) 7.5e-09 to 1.5e-08 M, kcat/Km(2-Aminobenzoyl-KLRNSKQ-N-(2,4-dinitrophenyl)ethylenediamine) 2.75e+06 M^-1 s^-1
  2-Aminobenzoyl-KLRNSKQ-N-(2,4-dinitrophenyl)ethylenediamine + H2O => 2-Aminobenzoyl-KLR + NSKQ-N-(2,4-dinitrophenyl)ethylenediamine; recombinant; pH 9, 37 °C; kcat 0.8 s^-1, concentration(2-Aminobenzoyl-KLRNSKQ-N-(2,4-dinitrophenyl)ethylenediamine) 1e-07 to 1e-05 M, Km(2-Aminobenzoyl-KLRNSKQ-N-(2,4-dinitrophenyl)ethylenediamine) 3.3e-06 M, concentration(unknown compound) 7.5e-09 to 1.5e-08 M, kcat/Km(2-Aminobenzoyl-KLRNSKQ-N-(2,4-dinitrophenyl)ethylenediamine) 2.42e+05 M^-1 s^-1